MNXR134114: aldehyde dehydrogenase (NAD(+))

Reaction: NADH (MNXM10) + 20-carboxy-leukotriene B4 (MNXM740398) = 20-CHO-Leukotriene B4 (MNXM163158) + NAD(+) (MNXM8) + H2O (WATER)
Not balanced or not checked.
Compounds:
- NADH (MNXM10; chebi:57945), C21H27N7O14P2, charge -2, SMILES NC(=O)C1=CN([C@@H]2O[C@H](COP(=O)([O-])OP(=O)([O-])OC[C@H]3O[C@@H](N4C=NC5=C4N=CN=C5N)[C@H](O)[C@@H]3O)[C@@H](O)[C@H]2O)C=CC1
- 20-carboxy-leukotriene B4 (MNXM740398; chebi:90722), C20H28O6, charge -2, SMILES O=C([O-])CCCC/C=C\C[C@@H](O)/C=C/C=C/C=C\[C@@H](O)CCCC(=O)[O-]
- 20-CHO-Leukotriene B4 (MNXM163158; sabiorkM:24701)
- NAD(+) (MNXM8; chebi:57540), C21H26N7O14P2, charge -1, SMILES NC(=O)C1=CC=C[N+]([C@@H]2O[C@H](COP(=O)([O-])OP(=O)([O-])OC[C@H]3O[C@@H](N4C=NC5=C4N=CN=C5N)[C@H](O)[C@@H]3O)[C@@H](O)[C@H]2O)=C1
- H2O (WATER; mnx:WATER), H2O, charge 0, SMILES [H]O[H]
EC numbers: 1.2.1.3 (aldehyde dehydrogenase (NAD(+)))

The same reaction in each source database:
- SABIO-RK 9920: NAD+ + H2O + 20-CHO-Leukotriene B4 = NADH + H+ + 20-COOH-Leukotriene B4
